Organism: Homo sapiens

Regulation collected from pathway and interaction resources:
FOXP3 (Forkhead box protein P3) regulates transcription of [this gene product] [HTRIdb; PMID 20554955]

Intercellular roles and location: intracellular

Target: PGGHG
Identifier: Q32M88
Protein name: Protein-glucosylgalactosylhydroxylysine glucosidase